Regan2020 - Adhesion_CIP_Migration_CellCycle_Apoptosis_v2 (SBML model, repository sybila/biodivine-boolean-models) (part 1 of 2)


Species
- CellDensity_High: levels 0-1
- CellDensity_Low: levels 0-1
- Stiff_ECM: levels 0-1
- ECM: levels 0-1
- GF_High: levels 0-1
- GF: levels 0-1
- RTK: levels 0-1
- Shc: levels 0-1
- Grb2: levels 0-1
- SOS: levels 0-1
- Ras: levels 0-1
- RAF: levels 0-1
- MEK: levels 0-1
- ERK: levels 0-1
- mTORC2: levels 0-1
- PI3K: levels 0-1
- PIP3: levels 0-1
- PDK1: levels 0-1
- AKT_B: levels 0-1
- p110_H: levels 0-1
- PI3K_H: levels 0-1
- AKT_H: levels 0-1
- FoxO3: levels 0-1
- PLCgamma: levels 0-1
- IP3: levels 0-1
- Ca2p: levels 0-1
- Nedd4L: levels 0-1
- FoxO1: levels 0-1
- p21_mRNA: levels 0-1
- TSC2: levels 0-1
- PRAS40: levels 0-1
- DAG: levels 0-1
- Rheb: levels 0-1
- mTORC1: levels 0-1
- S6K: levels 0-1
- eIF4E: levels 0-1
- GSK3: levels 0-1
- Integrin: levels 0-1
- FAK: levels 0-1
- Src: levels 0-1
- Nectin3: levels 0-1
- Necl5: levels 0-1
- SPRY2: levels 0-1
- J_Ecadherin: levels 0-1
- J_bcatenin: levels 0-1
- J_acatenin: levels 0-1
- FocalAdhesions: levels 0-1
- Stress_Fibers: levels 0-1
- YAP: levels 0-1
- TRIO: levels 0-1
- WT1: levels 0-1
- TAZ: levels 0-1
- Ecadherin_mRNA_H: levels 0-1
- ApicalBasal_Pol: levels 0-1
- Mst1_2: levels 0-1
- Lats1_2: levels 0-1
- AMOT: levels 0-1
- Merlin: levels 0-1
- IQGAP1_LeadingE: levels 0-1
- Horizontal_Pol: levels 0-1
- Rac1: levels 0-1
- PAK1: levels 0-1
- Fast_Migration: levels 0-1
- miR_29c: levels 0-1
- PTEN_c: levels 0-1
- p21: levels 0-1
- pRB: levels 0-1
- p27Kip1: levels 0-1
- Myc: levels 0-1
- CyclinD1: levels 0-1
- E2F1: levels 0-1
- CyclinE: levels 0-1
- ORC: levels 0-1
- Cdc6: levels 0-1
- Cdt1: levels 0-1
- Pre_RC: levels 0-1
- geminin: levels 0-1
- CyclinA_mRNA: levels 0-1
- Emi1: levels 0-1
- FoxM1: levels 0-1
- Cdc25A: levels 0-1
- CyclinA: levels 0-1
- Wee1: levels 0-1
- UbcH10: levels 0-1
- CyclinB: levels 0-1
- Cdc25B: levels 0-1
- Plk1: levels 0-1
- Cdc25C: levels 0-1
- Cdk1: levels 0-1
- pAPC: levels 0-1
- Cdc20: levels 0-1
- Cdh1: levels 0-1
- Replication: levels 0-1
- ATR: levels 0-1
- CHK1: levels 0-1
- f4N_DNA: levels 0-1
- U_Kinetochores: levels 0-1
- Mad2: levels 0-1
- A_Kinetochores: levels 0-1
- Plk1_H: levels 0-1
- Ect2: levels 0-1
- Cytokinesis: levels 0-1
- Trail: levels 0-1
- DR4_5: levels 0-1
- Casp8: levels 0-1
- Casp2: levels 0-1
- MCL_1: levels 0-1
- BCLXL: levels 0-1
- BCL2: levels 0-1
- BAD: levels 0-1
- BIK: levels 0-1
- BIM: levels 0-1
- BID: levels 0-1
- BAK: levels 0-1
- BAX: levels 0-1
- Cyto_C: levels 0-1
- SMAC: levels 0-1
- IAPs: levels 0-1
- Casp9: levels 0-1
- Casp3: levels 0-1
- CAD: levels 0-1

Logical rules
- CellDensity_High: level 1 if CellDensity_High = 1; otherwise 0
   inputs: CellDensity_High (activates)
- CellDensity_Low: level 1 if CellDensity_High = 0 and CellDensity_Low = 1 or CellDensity_High = 1; otherwise 0
   inputs: CellDensity_High (activates), CellDensity_Low (activates)
- Stiff_ECM: level 1 if Stiff_ECM = 1; otherwise 0
   inputs: Stiff_ECM (activates)
- ECM: level 1 if Stiff_ECM = 0 and ECM = 1 or Stiff_ECM = 1; otherwise 0
   inputs: Stiff_ECM (activates), ECM (activates)
- GF_High: level 1 if GF_High = 1; otherwise 0
   inputs: GF_High (activates)
- GF: level 1 if GF_High = 0 and GF = 1 or GF_High = 1; otherwise 0
   inputs: GF_High (activates), GF (activates)
- RTK: level 1 if GF_High = 0 and GF = 1 and CAD = 0 or GF_High = 1 and CAD = 0; otherwise 0
   inputs: GF_High (activates), GF (activates), CAD (inhibits)
- Shc: level 1 if GF_High = 1 and RTK = 1 and FAK = 0 and Src = 1 or GF_High = 1 and RTK = 1 and FAK = 1; otherwise 0
   inputs: GF_High (activates), RTK (activates), FAK (activates), Src (activates)
- Grb2: level 1 if RTK = 1 and Shc = 1; otherwise 0
   inputs: RTK (activates), Shc (activates)
- SOS: level 1 if Grb2 = 1; otherwise 0
   inputs: Grb2 (activates)
- Ras: level 1 if Grb2 = 1 and SOS = 1 and Src = 1 and Merlin = 0 or Grb2 = 1 and SOS = 1 and Src = 1 and Merlin = 1 and IQGAP1_LeadingE = 1; otherwise 0
   inputs: Grb2 (activates), SOS (activates), Src (activates), Merlin (inhibits), IQGAP1_LeadingE (activates)
- RAF: level 1 if Ras = 1 and SPRY2 = 0 and Casp3 = 0; otherwise 0
   inputs: Ras (activates), SPRY2 (inhibits), Casp3 (inhibits)
- MEK: level 1 if RAF = 1; otherwise 0
   inputs: RAF (activates)
- ERK: level 1 if MEK = 1 and BIK = 0; otherwise 0
   inputs: MEK (activates), BIK (inhibits)
- mTORC2: level 1 if PIP3 = 0 and S6K = 0 or PIP3 = 1; otherwise 0
   inputs: PIP3 (activates), S6K (inhibits)
- PI3K: level 1 if RTK = 0 and Ras = 1 and FAK = 0 and Src = 1 or RTK = 0 and Ras = 1 and FAK = 1 or RTK = 1 and FAK = 0 and Src = 1 or RTK = 1 and FAK = 1; otherwise 0
   inputs: RTK (activates), Ras (activates), FAK (activates), Src (activates)
- PIP3: level 1 if PI3K = 0 and PI3K_H = 1 or PI3K = 1; otherwise 0
   inputs: PI3K (activates), PI3K_H (activates)
- PDK1: level 1 if PI3K = 1 and PIP3 = 1; otherwise 0
   inputs: PI3K (activates), PIP3 (activates)
- AKT_B: level 1 if mTORC2 = 0 and PIP3 = 1 and PDK1 = 1 and Casp3 = 0 or mTORC2 = 1 and PIP3 = 1 and Casp3 = 0; otherwise 0
   inputs: mTORC2 (activates), PIP3 (activates), PDK1 (activates), Casp3 (inhibits)
- p110_H: level 1 if p110_H = 0 and FoxO3 = 1 and Nedd4L = 0 and YAP = 1 or p110_H = 1 and FoxO3 = 0 and Nedd4L = 0 and YAP = 1 or p110_H = 1 and FoxO3 = 1 and YAP = 1; otherwise 0
   inputs: p110_H (activates), FoxO3 (activates), Nedd4L (inhibits), YAP (activates)
- PI3K_H: level 1 if RTK = 1 and Ras = 1 and PI3K = 1 and p110_H = 1 and PTEN_c = 0; otherwise 0
   inputs: RTK (activates), Ras (activates), PI3K (activates), p110_H (activates), PTEN_c (inhibits)
- AKT_H: level 1 if Ras = 0 and mTORC2 = 1 and PIP3 = 1 and PDK1 = 1 and AKT_B = 1 and p110_H = 1 and PI3K_H = 1 and PAK1 = 1 or Ras = 1 and mTORC2 = 1 and PIP3 = 1 and PDK1 = 1 and AKT_B = 1 and p110_H = 1 and PI3K_H = 1; otherwise 0
   inputs: Ras (activates), mTORC2 (activates), PIP3 (activates), PDK1 (activates), AKT_B (activates), p110_H (activates), PI3K_H (activates), PAK1 (activates)
- FoxO3: level 1 if ERK = 0 and AKT_B = 0 and AKT_H = 0 or ERK = 0 and AKT_B = 0 and AKT_H = 1 and Plk1 = 0 and Plk1_H = 0 or ERK = 0 and AKT_B = 1 and AKT_H = 0 or ERK = 1 and AKT_H = 0 and Plk1 = 0 or ERK = 1 and AKT_H = 0 and Plk1 = 1 and Plk1_H = 0; otherwise 0
   inputs: ERK (inhibits), AKT_B (inhibits), AKT_H (inhibits), Plk1 (inhibits), Plk1_H (inhibits)
- PLCgamma: level 1 if RTK = 1 and Grb2 = 1 and PIP3 = 1 and p110_H = 1 and PI3K_H = 1; otherwise 0
   inputs: RTK (activates), Grb2 (activates), PIP3 (activates), p110_H (activates), PI3K_H (activates)
- IP3: level 1 if PLCgamma = 1; otherwise 0
   inputs: PLCgamma (activates)
- Ca2p: level 1 if IP3 = 1; otherwise 0
   inputs: IP3 (activates)
- Nedd4L: level 1 if IP3 = 1 and Ca2p = 1; otherwise 0
   inputs: IP3 (activates), Ca2p (activates)
- FoxO1: level 1 if AKT_H = 0 and Plk1 = 0; otherwise 0
   inputs: AKT_H (inhibits), Plk1 (inhibits)
- p21_mRNA: level 1 if FoxO3 = 0 and FoxO1 = 1 and Myc = 0 or FoxO3 = 1 and FoxO1 = 0 and Myc = 0 or FoxO3 = 1 and FoxO1 = 1; otherwise 0
   inputs: FoxO3 (activates), FoxO1 (activates), Myc (inhibits)
- TSC2: level 1 if ERK = 0 and AKT_B = 0 or ERK = 0 and AKT_B = 1 and AKT_H = 0 or ERK = 1 and AKT_H = 0; otherwise 0
   inputs: ERK (inhibits), AKT_B (inhibits), AKT_H (inhibits)
- PRAS40: level 1 if AKT_B = 0 and AKT_H = 0 or AKT_B = 1 and AKT_H = 0 and mTORC1 = 0; otherwise 0
   inputs: AKT_B (inhibits), AKT_H (inhibits), mTORC1 (inhibits)
- DAG: level 1 if PLCgamma = 1; otherwise 0
   inputs: PLCgamma (activates)
- Rheb: level 1 if TSC2 = 0 and DAG = 1; otherwise 0
   inputs: TSC2 (inhibits), DAG (activates)
- mTORC1: level 1 if PRAS40 = 0 and Rheb = 0 and GSK3 = 0 and E2F1 = 1 and Casp3 = 0 or PRAS40 = 0 and Rheb = 0 and GSK3 = 1 and E2F1 = 0 and CyclinB = 1 and Cdk1 = 1 and Casp3 = 0 or PRAS40 = 0 and Rheb = 0 and GSK3 = 1 and E2F1 = 1 and Casp3 = 0 or PRAS40 = 0 and Rheb = 1 and GSK3 = 0 and Merlin = 0 and Casp3 = 0 or PRAS40 = 0 and Rheb = 1 and GSK3 = 0 and Merlin = 1 and E2F1 = 1 and Casp3 = 0 or PRAS40 = 0 and Rheb = 1 and GSK3 = 1 and Merlin = 0 and Casp3 = 0 or PRAS40 = 0 and Rheb = 1 and GSK3 = 1 and Merlin = 1 and E2F1 = 0 and CyclinB = 1 and Cdk1 = 1 and Casp3 = 0 or PRAS40 = 0 and Rheb = 1 and GSK3 = 1 and Merlin = 1 and E2F1 = 1 and Casp3 = 0 or PRAS40 = 1 and GSK3 = 0 and E2F1 = 1 and Casp3 = 0 or PRAS40 = 1 and GSK3 = 1 and E2F1 = 0 and CyclinB = 1 and Cdk1 = 1 and Casp3 = 0 or PRAS40 = 1 and GSK3 = 1 and E2F1 = 1 and Casp3 = 0; otherwise 0
   inputs: PRAS40 (inhibits), Rheb (activates), GSK3 (activates), Merlin (inhibits), E2F1 (activates), CyclinB (activates), Cdk1 (activates), Casp3 (inhibits)
- S6K: level 1 if mTORC1 = 1 and Casp3 = 0; otherwise 0
   inputs: mTORC1 (activates), Casp3 (inhibits)
- eIF4E: level 1 if mTORC1 = 1 and Casp3 = 0; otherwise 0
   inputs: mTORC1 (activates), Casp3 (inhibits)
- GSK3: level 1 if ERK = 0 and AKT_H = 0 or ERK = 1 and AKT_H = 0 and S6K = 0; otherwise 0
   inputs: ERK (inhibits), AKT_H (inhibits), S6K (inhibits)
- Integrin: level 1 if ECM = 1; otherwise 0
   inputs: ECM (activates)
- FAK: level 1 if Integrin = 1 and CyclinB = 0 and Casp3 = 0 or Integrin = 1 and CyclinB = 1 and Cdk1 = 0 and Casp3 = 0; otherwise 0
   inputs: Integrin (activates), CyclinB (inhibits), Cdk1 (inhibits), Casp3 (inhibits)
- Src: level 1 if RTK = 0 and Integrin = 0 and CyclinB = 1 and Cdk1 = 1 or RTK = 0 and Integrin = 1 and FAK = 0 and CyclinB = 1 and Cdk1 = 1 or RTK = 0 and Integrin = 1 and FAK = 1 or RTK = 1 and Integrin = 0 and CyclinB = 1 and Cdk1 = 1 or RTK = 1 and Integrin = 1; otherwise 0
   inputs: RTK (activates), Integrin (activates), FAK (activates), CyclinB (activates), Cdk1 (activates)
- Nectin3: level 1 if CellDensity_High = 0 and CellDensity_Low = 1 or CellDensity_High = 1; otherwise 0
   inputs: CellDensity_High (activates), CellDensity_Low (activates)
- Necl5: level 1 if CellDensity_High = 0 or CellDensity_High = 1 and Nectin3 = 0 or CellDensity_High = 1 and Nectin3 = 1 and FocalAdhesions = 1; otherwise 0
   inputs: CellDensity_High (inhibits), Nectin3 (inhibits), FocalAdhesions (activates)
- SPRY2: level 1 if Necl5 = 0; otherwise 0
   inputs: Necl5 (inhibits)
- J_Ecadherin: level 1 if Nectin3 = 1 and Casp3 = 0; otherwise 0
   inputs: Nectin3 (activates), Casp3 (inhibits)
- J_bcatenin: level 1 if J_Ecadherin = 1 and Casp3 = 0; otherwise 0
   inputs: J_Ecadherin (activates), Casp3 (inhibits)
- J_acatenin: level 1 if J_bcatenin = 1; otherwise 0
   inputs: J_bcatenin (activates)
- FocalAdhesions: level 1 if Stiff_ECM = 0 and ECM = 1 and Integrin = 1 and FAK = 1 and YAP = 1 and IQGAP1_LeadingE = 1 and Rac1 = 1 or Stiff_ECM = 1 and ECM = 1 and Integrin = 1 and FAK = 1; otherwise 0
   inputs: Stiff_ECM (activates), ECM (activates), Integrin (activates), FAK (activates), YAP (activates), IQGAP1_LeadingE (activates), Rac1 (activates)
- Stress_Fibers: level 1 if CellDensity_High = 0 and Stiff_ECM = 1 and FocalAdhesions = 1; otherwise 0
   inputs: CellDensity_High (inhibits), Stiff_ECM (activates), FocalAdhesions (activates)
- YAP: level 1 if J_acatenin = 0 and FocalAdhesions = 1 and Stress_Fibers = 1 or J_acatenin = 1 and FocalAdhesions = 1 and Stress_Fibers = 1 and ApicalBasal_Pol = 0 or J_acatenin = 1 and FocalAdhesions = 1 and Stress_Fibers = 1 and ApicalBasal_Pol = 1 and Lats1_2 = 0 or J_acatenin = 1 and FocalAdhesions = 1 and Stress_Fibers = 1 and ApicalBasal_Pol = 1 and Lats1_2 = 1 and AMOT = 0 or J_acatenin = 1 and FocalAdhesions = 1 and Stress_Fibers = 1 and ApicalBasal_Pol = 1 and Lats1_2 = 1 and AMOT = 1 and Merlin = 0; otherwise 0
   inputs: J_acatenin (inhibits), FocalAdhesions (activates), Stress_Fibers (activates), ApicalBasal_Pol (inhibits), Lats1_2 (inhibits), AMOT (inhibits), Merlin (inhibits)
- TRIO: level 1 if YAP = 1; otherwise 0
   inputs: YAP (activates)
- WT1: level 1 if YAP = 1; otherwise 0
   inputs: YAP (activates)
- TAZ: level 1 if J_acatenin = 0 and Stress_Fibers = 1 or J_acatenin = 1 and Stress_Fibers = 1 and ApicalBasal_Pol = 0 or J_acatenin = 1 and Stress_Fibers = 1 and ApicalBasal_Pol = 1 and Lats1_2 = 0 or J_acatenin = 1 and Stress_Fibers = 1 and ApicalBasal_Pol = 1 and Lats1_2 = 1 and AMOT = 0 or J_acatenin = 1 and Stress_Fibers = 1 and ApicalBasal_Pol = 1 and Lats1_2 = 1 and AMOT = 1 and Merlin = 0; otherwise 0
   inputs: J_acatenin (inhibits), Stress_Fibers (activates), ApicalBasal_Pol (inhibits), Lats1_2 (inhibits), AMOT (inhibits), Merlin (inhibits)
- Ecadherin_mRNA_H: level 1 if YAP = 0 or YAP = 1 and WT1 = 0; otherwise 0
   inputs: YAP (inhibits), WT1 (inhibits)
- ApicalBasal_Pol: level 1 if CellDensity_High = 1 and Nectin3 = 1 and J_Ecadherin = 1 and J_bcatenin = 1 and J_acatenin = 1 and Ecadherin_mRNA_H = 0 and Horizontal_Pol = 0 or CellDensity_High = 1 and Nectin3 = 1 and J_Ecadherin = 1 and J_bcatenin = 1 and J_acatenin = 1 and Ecadherin_mRNA_H = 1; otherwise 0
   inputs: CellDensity_High (activates), Nectin3 (activates), J_Ecadherin (activates), J_bcatenin (activates), J_acatenin (activates), Ecadherin_mRNA_H (activates), Horizontal_Pol (inhibits)
- Mst1_2: level 1 if ApicalBasal_Pol = 1; otherwise 0
   inputs: ApicalBasal_Pol (activates)
- Lats1_2: level 1 if Mst1_2 = 1 and Merlin = 1; otherwise 0
   inputs: Mst1_2 (activates), Merlin (activates)
- AMOT: level 1 if Lats1_2 = 1 and Merlin = 1; otherwise 0
   inputs: Lats1_2 (activates), Merlin (activates)
- Merlin: level 1 if AKT_H = 0 and J_bcatenin = 1 and J_acatenin = 1 and PAK1 = 0; otherwise 0
   inputs: AKT_H (inhibits), J_bcatenin (activates), J_acatenin (activates), PAK1 (inhibits)
- IQGAP1_LeadingE: level 1 if CellDensity_High = 0 and Grb2 = 0 and FocalAdhesions = 1 and Horizontal_Pol = 0 and Rac1 = 1 or CellDensity_High = 0 and Grb2 = 0 and FocalAdhesions = 1 and Horizontal_Pol = 1 or CellDensity_High = 0 and Grb2 = 1 and FocalAdhesions = 1; otherwise 0
   inputs: CellDensity_High (inhibits), Grb2 (activates), FocalAdhesions (activates), Horizontal_Pol (activates), Rac1 (activates)
- Horizontal_Pol: level 1 if ECM = 1 and FAK = 1 and FocalAdhesions = 1 and TAZ = 1 and ApicalBasal_Pol = 0 and IQGAP1_LeadingE = 1; otherwise 0
   inputs: ECM (activates), FAK (activates), FocalAdhesions (activates), TAZ (activates), ApicalBasal_Pol (inhibits), IQGAP1_LeadingE (activates)
- Rac1: level 1 if Stiff_ECM = 1 and Necl5 = 1 and FocalAdhesions = 1 and TRIO = 1 and Horizontal_Pol = 1 and Casp3 = 0; otherwise 0
   inputs: Stiff_ECM (activates), Necl5 (activates), FocalAdhesions (activates), TRIO (activates), Horizontal_Pol (activates), Casp3 (inhibits)
- PAK1: level 1 if Rac1 = 1; otherwise 0
   inputs: Rac1 (activates)
- Fast_Migration: level 1 if FocalAdhesions = 1 and Stress_Fibers = 1 and Horizontal_Pol = 1 and PAK1 = 1; otherwise 0
   inputs: FocalAdhesions (activates), Stress_Fibers (activates), Horizontal_Pol (activates), PAK1 (activates)
- miR_29c: level 1 if YAP = 1; otherwise 0
   inputs: YAP (activates)
- PTEN_c: level 1 if ERK = 0 and S6K = 0 and GSK3 = 0 and miR_29c = 0 or ERK = 0 and S6K = 1 and miR_29c = 0 or ERK = 1 and S6K = 1 and GSK3 = 0 and miR_29c = 0; otherwise 0
   inputs: ERK (inhibits), S6K (activates), GSK3 (inhibits), miR_29c (inhibits)
- p21: level 1 if p21_mRNA = 1 and CyclinE = 0 and Casp3 = 0; otherwise 0
   inputs: p21_mRNA (activates), CyclinE (inhibits), Casp3 (inhibits)
- pRB: level 1 if p27Kip1 = 0 and CyclinD1 = 0 and CyclinE = 0 and CyclinA = 0 and Casp3 = 0 or p27Kip1 = 1 and CyclinD1 = 0 and CyclinA = 0 and Casp3 = 0; otherwise 0
   inputs: p27Kip1 (activates), CyclinD1 (inhibits), CyclinE (inhibits), CyclinA (inhibits), Casp3 (inhibits)
- p27Kip1: level 1 if FoxO3 = 0 and FoxO1 = 0 and Necl5 = 0 and CyclinD1 = 0 and CyclinA = 0 and CyclinB = 0 and Casp3 = 0 or FoxO3 = 0 and FoxO1 = 0 and Necl5 = 0 and CyclinD1 = 0 and CyclinA = 0 and CyclinB = 1 and Cdk1 = 0 and Casp3 = 0 or FoxO3 = 0 and FoxO1 = 0 and Necl5 = 1 and CyclinD1 = 0 and CyclinE = 0 and CyclinA = 0 and CyclinB = 0 and Casp3 = 0 or FoxO3 = 0 and FoxO1 = 0 and Necl5 = 1 and CyclinD1 = 0 and CyclinE = 0 and CyclinA = 0 and CyclinB = 1 and Cdk1 = 0 and Casp3 = 0 or FoxO3 = 0 and FoxO1 = 1 and Necl5 = 0 and CyclinD1 = 0 and CyclinE = 0 and CyclinB = 0 and Casp3 = 0 or FoxO3 = 0 and FoxO1 = 1 and Necl5 = 0 and CyclinD1 = 0 and CyclinE = 0 and CyclinB = 1 and Cdk1 = 0 and Casp3 = 0 or FoxO3 = 0 and FoxO1 = 1 and Necl5 = 0 and CyclinD1 = 0 and CyclinE = 1 and CyclinA = 0 and CyclinB = 0 and Casp3 = 0 or FoxO3 = 0 and FoxO1 = 1 and Necl5 = 0 and CyclinD1 = 0 and CyclinE = 1 and CyclinA = 0 and CyclinB = 1 and Cdk1 = 0 and Casp3 = 0 or FoxO3 = 0 and FoxO1 = 1 and Necl5 = 1 and CyclinD1 = 0 and CyclinA = 0 and CyclinB = 0 and Casp3 = 0 or FoxO3 = 0 and FoxO1 = 1 and Necl5 = 1 and CyclinD1 = 0 and CyclinA = 0 and CyclinB = 1 and Cdk1 = 0 and Casp3 = 0 or FoxO3 = 1 and FoxO1 = 0 and Necl5 = 0 and CyclinD1 = 0 and CyclinE = 0 and CyclinB = 0 and Casp3 = 0 or FoxO3 = 1 and FoxO1 = 0 and Necl5 = 0 and CyclinD1 = 0 and CyclinE = 0 and CyclinB = 1 and Cdk1 = 0 and Casp3 = 0 or FoxO3 = 1 and FoxO1 = 0 and Necl5 = 0 and CyclinD1 = 0 and CyclinE = 1 and CyclinA = 0 and CyclinB = 0 and Casp3 = 0 or FoxO3 = 1 and FoxO1 = 0 and Necl5 = 0 and CyclinD1 = 0 and CyclinE = 1 and CyclinA = 0 and CyclinB = 1 and Cdk1 = 0 and Casp3 = 0 or FoxO3 = 1 and FoxO1 = 0 and Necl5 = 1 and CyclinD1 = 0 and CyclinA = 0 and CyclinB = 0 and Casp3 = 0 or FoxO3 = 1 and FoxO1 = 0 and Necl5 = 1 and CyclinD1 = 0 and CyclinA = 0 and CyclinB = 1 and Cdk1 = 0 and Casp3 = 0 or FoxO3 = 1 and FoxO1 = 1 and Necl5 = 0 and CyclinD1 = 0 and CyclinB = 0 and Casp3 = 0 or FoxO3 = 1 and FoxO1 = 1 and Necl5 = 0 and CyclinD1 = 0 and CyclinB = 1 and Cdk1 = 0 and Casp3 = 0 or FoxO3 = 1 and FoxO1 = 1 and Necl5 = 1 and CyclinD1 = 0 and CyclinE = 0 and CyclinB = 0 and Casp3 = 0 or FoxO3 = 1 and FoxO1 = 1 and Necl5 = 1 and CyclinD1 = 0 and CyclinE = 0 and CyclinB = 1 and Cdk1 = 0 and Casp3 = 0 or FoxO3 = 1 and FoxO1 = 1 and Necl5 = 1 and CyclinD1 = 0 and CyclinE = 1 and CyclinA = 0 and CyclinB = 0 and Casp3 = 0 or FoxO3 = 1 and FoxO1 = 1 and Necl5 = 1 and CyclinD1 = 0 and CyclinE = 1 and CyclinA = 0 and CyclinB = 1 and Cdk1 = 0 and Casp3 = 0; otherwise 0
   inputs: FoxO3 (activates), FoxO1 (activates), Necl5 (inhibits), CyclinD1 (inhibits), CyclinE (inhibits), CyclinA (inhibits), CyclinB (inhibits), Cdk1 (inhibits), Casp3 (inhibits)
- Myc: level 1 if ERK = 0 and eIF4E = 0 and GSK3 = 0 and pRB = 0 and E2F1 = 1 or ERK = 0 and eIF4E = 1 and GSK3 = 0 and YAP = 0 and pRB = 0 and E2F1 = 1 or ERK = 0 and eIF4E = 1 and GSK3 = 0 and YAP = 1 or ERK = 0 and eIF4E = 1 and GSK3 = 1 and pRB = 0 and E2F1 = 1 or ERK = 1 and eIF4E = 0 and YAP = 0 and pRB = 0 and E2F1 = 1 or ERK = 1 and eIF4E = 0 and YAP = 1 or ERK = 1 and eIF4E = 1 and GSK3 = 0 or ERK = 1 and eIF4E = 1 and GSK3 = 1 and YAP = 0 and pRB = 0 and E2F1 = 1 or ERK = 1 and eIF4E = 1 and GSK3 = 1 and YAP = 1; otherwise 0
   inputs: ERK (activates), eIF4E (activates), GSK3 (inhibits), YAP (activates), pRB (inhibits), E2F1 (activates)
- CyclinD1: level 1 if GSK3 = 0 and YAP = 0 and p21 = 0 and Myc = 1 and E2F1 = 1 and CHK1 = 0 or GSK3 = 0 and YAP = 0 and p21 = 1 and pRB = 0 and Myc = 1 and E2F1 = 1 and CHK1 = 0 or GSK3 = 0 and YAP = 1 and p21 = 0 and Myc = 0 and E2F1 = 1 and CHK1 = 0 or GSK3 = 0 and YAP = 1 and p21 = 0 and Myc = 1 and CHK1 = 0 or GSK3 = 0 and YAP = 1 and p21 = 1 and pRB = 0 and Myc = 0 and CyclinD1 = 1 and E2F1 = 1 and CHK1 = 0 or GSK3 = 0 and YAP = 1 and p21 = 1 and pRB = 0 and Myc = 1 and E2F1 = 1 and CHK1 = 0 or GSK3 = 1 and YAP = 0 and p21 = 0 and Myc = 1 and E2F1 = 1 and CHK1 = 0 or GSK3 = 1 and YAP = 0 and p21 = 1 and pRB = 0 and Myc = 1 and CyclinD1 = 1 and E2F1 = 1 and CHK1 = 0 or GSK3 = 1 and YAP = 1 and p21 = 0 and Myc = 0 and CyclinD1 = 1 and E2F1 = 1 and CHK1 = 0 or GSK3 = 1 and YAP = 1 and p21 = 0 and Myc = 1 and CyclinD1 = 0 and E2F1 = 1 and CHK1 = 0 or GSK3 = 1 and YAP = 1 and p21 = 0 and Myc = 1 and CyclinD1 = 1 and CHK1 = 0 or GSK3 = 1 and YAP = 1 and p21 = 1 and pRB = 0 and Myc = 1 and CyclinD1 = 1 and E2F1 = 1 and CHK1 = 0; otherwise 0
   inputs: GSK3 (inhibits), YAP (activates), p21 (inhibits), pRB (inhibits), Myc (activates), CyclinD1 (activates), E2F1 (activates), CHK1 (inhibits)
- E2F1: level 1 if YAP = 0 and pRB = 0 and Myc = 1 and E2F1 = 1 and CyclinA = 0 and CAD = 0 or YAP = 1 and pRB = 0 and Myc = 0 and E2F1 = 1 and CyclinA = 0 and CAD = 0 or YAP = 1 and pRB = 0 and Myc = 1 and CyclinA = 0 and CAD = 0; otherwise 0
   inputs: YAP (activates), pRB (inhibits), Myc (activates), E2F1 (activates), CyclinA (inhibits), CAD (inhibits)
- CyclinE: level 1 if pRB = 0 and p27Kip1 = 0 and E2F1 = 1 and Cdc6 = 1 and Pre_RC = 1 and CHK1 = 0 and Casp3 = 0; otherwise 0
   inputs: pRB (inhibits), p27Kip1 (inhibits), E2F1 (activates), Cdc6 (activates), Pre_RC (activates), CHK1 (inhibits), Casp3 (inhibits)
- ORC: level 1 if E2F1 = 0 and Cdc6 = 1 and Cdt1 = 1 and Pre_RC = 1 or E2F1 = 1; otherwise 0
   inputs: E2F1 (activates), Cdc6 (activates), Cdt1 (activates), Pre_RC (activates)
- Cdc6: level 1 if E2F1 = 0 and ORC = 1 and Cdc6 = 1 and Cdt1 = 1 and Pre_RC = 1 and CyclinA = 0 and Casp3 = 0 or E2F1 = 0 and ORC = 1 and Cdc6 = 1 and Cdt1 = 1 and Pre_RC = 1 and CyclinA = 1 and f4N_DNA = 0 and Casp3 = 0 or E2F1 = 1 and ORC = 1 and Cdc6 = 0 and CyclinA = 0 and Plk1 = 0 and Casp3 = 0 or E2F1 = 1 and ORC = 1 and Cdc6 = 0 and CyclinA = 1 and Plk1 = 0 and f4N_DNA = 0 and Casp3 = 0 or E2F1 = 1 and ORC = 1 and Cdc6 = 1 and Cdt1 = 0 and CyclinA = 0 and Plk1 = 0 and Casp3 = 0 or E2F1 = 1 and ORC = 1 and Cdc6 = 1 and Cdt1 = 0 and CyclinA = 1 and Plk1 = 0 and f4N_DNA = 0 and Casp3 = 0 or E2F1 = 1 and ORC = 1 and Cdc6 = 1 and Cdt1 = 1 and Pre_RC = 0 and CyclinA = 0 and Plk1 = 0 and Casp3 = 0 or E2F1 = 1 and ORC = 1 and Cdc6 = 1 and Cdt1 = 1 and Pre_RC = 0 and CyclinA = 1 and Plk1 = 0 and f4N_DNA = 0 and Casp3 = 0 or E2F1 = 1 and ORC = 1 and Cdc6 = 1 and Cdt1 = 1 and Pre_RC = 1 and CyclinA = 0 and Casp3 = 0 or E2F1 = 1 and ORC = 1 and Cdc6 = 1 and Cdt1 = 1 and Pre_RC = 1 and CyclinA = 1 and f4N_DNA = 0 and Casp3 = 0; otherwise 0
   inputs: E2F1 (activates), ORC (activates), Cdc6 (activates), Cdt1 (activates), Pre_RC (activates), CyclinA (inhibits), Plk1 (inhibits), f4N_DNA (inhibits), Casp3 (inhibits)
- Cdt1: level 1 if pRB = 0 and Myc = 0 and E2F1 = 1 and CyclinE = 0 and ORC = 1 and Cdc6 = 1 and geminin = 0 or pRB = 0 and Myc = 0 and E2F1 = 1 and CyclinE = 1 and ORC = 1 and Cdc6 = 1 and geminin = 0 and Cdc25A = 0 or pRB = 0 and Myc = 0 and E2F1 = 1 and CyclinE = 1 and ORC = 1 and Cdc6 = 1 and geminin = 0 and Cdc25A = 1 and CyclinA = 0 or pRB = 0 and Myc = 1 and E2F1 = 0 and CyclinE = 0 and ORC = 1 and Cdc6 = 1 and Pre_RC = 1 and geminin = 0 or pRB = 0 and Myc = 1 and E2F1 = 0 and CyclinE = 1 and ORC = 1 and Cdc6 = 1 and Pre_RC = 1 and geminin = 0 and Cdc25A = 0 or pRB = 0 and Myc = 1 and E2F1 = 0 and CyclinE = 1 and ORC = 1 and Cdc6 = 1 and Pre_RC = 1 and geminin = 0 and Cdc25A = 1 and CyclinA = 0 or pRB = 0 and Myc = 1 and E2F1 = 1 and CyclinE = 0 and ORC = 1 and Cdc6 = 1 and geminin = 0 or pRB = 0 and Myc = 1 and E2F1 = 1 and CyclinE = 1 and ORC = 1 and Cdc6 = 1 and geminin = 0 and Cdc25A = 0 or pRB = 0 and Myc = 1 and E2F1 = 1 and CyclinE = 1 and ORC = 1 and Cdc6 = 1 and geminin = 0 and Cdc25A = 1 and CyclinA = 0 or pRB = 1 and Myc = 0 and E2F1 = 1 and CyclinE = 0 and ORC = 1 and Cdc6 = 1 and Pre_RC = 1 and geminin = 0 or pRB = 1 and Myc = 0 and E2F1 = 1 and CyclinE = 1 and ORC = 1 and Cdc6 = 1 and Pre_RC = 1 and geminin = 0 and Cdc25A = 0 or pRB = 1 and Myc = 0 and E2F1 = 1 and CyclinE = 1 and ORC = 1 and Cdc6 = 1 and Pre_RC = 1 and geminin = 0 and Cdc25A = 1 and CyclinA = 0 or pRB = 1 and Myc = 1 and E2F1 = 0 and CyclinE = 0 and ORC = 1 and Cdc6 = 1 and Pre_RC = 1 and geminin = 0 or pRB = 1 and Myc = 1 and E2F1 = 0 and CyclinE = 1 and ORC = 1 and Cdc6 = 1 and Pre_RC = 1 and geminin = 0 and Cdc25A = 0 or pRB = 1 and Myc = 1 and E2F1 = 0 and CyclinE = 1 and ORC = 1 and Cdc6 = 1 and Pre_RC = 1 and geminin = 0 and Cdc25A = 1 and CyclinA = 0 or pRB = 1 and Myc = 1 and E2F1 = 1 and CyclinE = 0 and ORC = 1 and Cdc6 = 1 and geminin = 0 or pRB = 1 and Myc = 1 and E2F1 = 1 and CyclinE = 1 and ORC = 1 and Cdc6 = 1 and geminin = 0 and Cdc25A = 0 or pRB = 1 and Myc = 1 and E2F1 = 1 and CyclinE = 1 and ORC = 1 and Cdc6 = 1 and geminin = 0 and Cdc25A = 1 and CyclinA = 0; otherwise 0
   inputs: pRB (inhibits), Myc (activates), E2F1 (activates), CyclinE (inhibits), ORC (activates), Cdc6 (activates), Pre_RC (activates), geminin (inhibits), Cdc25A (inhibits), CyclinA (inhibits)
- Pre_RC: level 1 if ORC = 1 and Cdc6 = 1 and Cdt1 = 1 and Replication = 0 or ORC = 1 and Cdc6 = 1 and Cdt1 = 1 and Replication = 1 and f4N_DNA = 0; otherwise 0
   inputs: ORC (activates), Cdc6 (activates), Cdt1 (activates), Replication (inhibits), f4N_DNA (inhibits)
- geminin: level 1 if E2F1 = 1 and pAPC = 0 and Cdh1 = 0 or E2F1 = 1 and pAPC = 1 and Cdc20 = 0 and Cdh1 = 0; otherwise 0
   inputs: E2F1 (activates), pAPC (inhibits), Cdc20 (inhibits), Cdh1 (inhibits)
- CyclinA_mRNA: level 1 if pRB = 0 and E2F1 = 0 and FoxM1 = 1 and CAD = 0 or pRB = 0 and E2F1 = 1 and CAD = 0 or pRB = 1 and FoxM1 = 1 and CAD = 0; otherwise 0
   inputs: pRB (inhibits), E2F1 (activates), FoxM1 (activates), CAD (inhibits)
- Emi1: level 1 if p21 = 0 and CyclinB = 0 or p21 = 0 and CyclinB = 1 and Plk1 = 0 or p21 = 0 and CyclinB = 1 and Plk1 = 1 and Cdk1 = 0 or p21 = 0 and CyclinB = 1 and Plk1 = 1 and Cdk1 = 1 and U_Kinetochores = 0 and A_Kinetochores = 0 or p21 = 1 and pRB = 0 and CyclinB = 0 or p21 = 1 and pRB = 0 and CyclinB = 1 and Plk1 = 0 or p21 = 1 and pRB = 0 and CyclinB = 1 and Plk1 = 1 and Cdk1 = 0 or p21 = 1 and pRB = 0 and CyclinB = 1 and Plk1 = 1 and Cdk1 = 1 and U_Kinetochores = 0 and A_Kinetochores = 0 or p21 = 1 and pRB = 1 and E2F1 = 1 and CyclinB = 0 or p21 = 1 and pRB = 1 and E2F1 = 1 and CyclinB = 1 and Plk1 = 0 or p21 = 1 and pRB = 1 and E2F1 = 1 and CyclinB = 1 and Plk1 = 1 and Cdk1 = 0 or p21 = 1 and pRB = 1 and E2F1 = 1 and CyclinB = 1 and Plk1 = 1 and Cdk1 = 1 and U_Kinetochores = 0 and A_Kinetochores = 0; otherwise 0
   inputs: p21 (inhibits), pRB (inhibits), E2F1 (activates), CyclinB (inhibits), Plk1 (inhibits), Cdk1 (inhibits), U_Kinetochores (inhibits), A_Kinetochores (inhibits)